ENO3: innate immunity interactions
Curated in InnateDB. Organism: Homo sapiens.

APP interacts with ENO3 (physical association). protein array, PMID 21832049